Flavolignans from Silymarin as Nrf2 Bioactivators and Their Therapeutic Applications
Flavolignans from Silymarin as Nrf2 Bioactivators and Their Therapeutic Applications. Nancy Vargas-Mendoza, et al. Biomedicines. 2020 May;8(5):122. PMC7277158, F3

Original figure representing the Nrf2 role on inflammatory process.The activation of Nrf2/ARE pathway promotes the transcrpition of protector genes heme-oxygenase1 (HO-1), NAD(P)H-quinone oxidoreductase-1 (NQO1), glutathione peroxidase (GPx), and thioredoxin 1 (TXN) inhibiting expresión of inflammatory genes and the produción of cytokines IL-6, IL-3, IL-β, and TNFα, reducing inflammation. Moreover, the albation of Nrf2 induces high levels of ROS promoting inflammatory pathway via the nonreceptor proto-oncogene tyrosine-protein kinase c-Src, Abelson murine leukemia viral oncogene homolog 1 (c-Abl), protein kinase C (PKC)δ, and protein kinase D (PKD). Arrows in black mean the signaling pathway is triggered. Arrows in red mean the pathway is blocked.
